TTC32 (Homo sapiens): relations recorded in Comparative Toxicogenomics Database
This database curates links between chemicals and genes. Its gene-to-gene pairs are inferred by rule, often only because both genes are linked to the same chemical, so the cited papers may not show a direct effect.

TTC32 has its expression controlled by NOG [PMID 27188386]; PPARA [PMID 19710929]; TGFB1 [PMID 30165855].
TTC32 is affected by 17beta-estradiol [PMID 23019147, 30165855]; 2-methylcholine [PMID 21179406]; 2-palmitoylglycerol [PMID 37199045]; aflatoxin B1 [PMID 20106945, 27153756]; carbamazepine [PMID 25979313]; copper(II) sulfate [PMID 19549813]; cyclosporin A [PMID 20106945, 25562108]; dicrotophos [PMID 28302478]; dorsomorphin [PMID 27188386]; formaldehyde [PMID 23649840]; methyl methanesulfonate [PMID 23649840]; ozone [PMID 35430440]; pirinixic acid [PMID 19710929]; sodium dodecyl sulfate [PMID 31734321]; sunitinib [PMID 31533062]; trichostatin A [PMID 26272509, 27188386]; valproic acid [PMID 23179753, 25192806, 25979313, 26272509, 27188386, 29154799].